MNXR204963: reaction in the MetaNetX namespace

Reaction: trimethylamine (MNXM1094294) + acetyl phosphate (MNXM280) + NAD(+) (MNXM8) + H2O (WATER) = NADH (MNXM10) + 2 H(+) (MNXM1) + glycine betaine (MNXM289) + phosphate (MNXM9)
Mass and charge balanced.
Compounds:
- trimethylamine (MNXM1094294; chebi:58389), C3H10N, charge 1, SMILES C[NH+](C)C
- acetyl phosphate (MNXM280; chebi:22191), C2H3O5P, charge -2, SMILES CC(=O)OP(=O)([O-])[O-]
- NAD(+) (MNXM8; chebi:57540), C21H26N7O14P2, charge -1, SMILES NC(=O)C1=CC=C[N+]([C@@H]2O[C@H](COP(=O)([O-])OP(=O)([O-])OC[C@H]3O[C@@H](N4C=NC5=C4N=CN=C5N)[C@H](O)[C@@H]3O)[C@@H](O)[C@H]2O)=C1
- H2O (WATER; mnx:WATER), H2O, charge 0, SMILES [H]O[H]
- NADH (MNXM10; chebi:57945), C21H27N7O14P2, charge -2, SMILES NC(=O)C1=CN([C@@H]2O[C@H](COP(=O)([O-])OP(=O)([O-])OC[C@H]3O[C@@H](N4C=NC5=C4N=CN=C5N)[C@H](O)[C@@H]3O)[C@@H](O)[C@H]2O)C=CC1
- H(+) (MNXM1; mnx:PROTON), H, charge 1, SMILES [H+]
- glycine betaine (MNXM289; chebi:17750), C5H11NO2, charge 0, SMILES C[N+](C)(C)CC(=O)[O-]
- phosphate (MNXM9; chebi:43474), HO4P, charge -2, SMILES [H]OP(=O)([O-])[O-]

The same reaction in each source database:
- VMH GLYB_R: 2 h + Nicotinamide adenine dinucleotide - reduced + hydrogenphosphate + glycine betaine => Water + Nicotinamide adenine dinucleotide + Acetyl phosphate + trimethylamine
